Organism: Trichormus variabilis (strain ATCC 29413 / PCC 7937) (Anabaena variabilis)

Sub-pathway: 5-aminolevulinate from L-glutamyl-tRNA(Glu)
Step 1 of 2: Glutamyl-tRNA reductase, gene hemA (Ava_3699), UniProt Q3M6T2, EC 1.2.1.70
  (S)-4-amino-5-oxopentanoate + tRNA(Glu) + NADP(+) = L-glutamyl-tRNA(Glu) + NADPH + H(+) [RHEA:12344]
  Evidence for the pathway: by sequence model
Step 2 of 2: Glutamate-1-semialdehyde 2,1-aminomutase, gene hemL (Ava_4920), UniProt Q3M3B9, EC 5.4.3.8
  (S)-4-amino-5-oxopentanoate = 5-aminolevulinate [RHEA:14265]
  Cofactors: pyridoxal 5'-phosphate
  Location: Cytoplasm
  Evidence for the pathway: by sequence model

Sub-pathway: coproporphyrinogen-III from 5-aminolevulinate
Step 4 of 4: Uroporphyrinogen decarboxylase, gene hemE (Ava_1788), UniProt Q3MC76, EC 4.1.1.37
  uroporphyrinogen III + 4 H(+) = coproporphyrinogen III + 4 CO2 [RHEA:19865]
  Location: Cytoplasm
  Evidence for the pathway: by sequence model

Pathway: protoporphyrin-IX biosynthesis (porphyrin-containing compound metabolism) in Trichormus variabilis (strain ATCC 29413 / PCC 7937) (Anabaena variabilis).
